An enzyme

Reaction
(1) ssDNA + n NTP = ssDNA/pppN(pN)n-1 hybrid + (n-1) diphosphate
(2) ssDNA + n dNTP = ssDNA/pppdN(pdN)n-1 hybrid + (n-1) diphosphate

Substrates
ssDNA; NTP; dNTP

Products
ssDNA/pppN(pN)n-1 hybrid; (n-1) diphosphate; ssDNA/pppdN(pdN)n-1 hybrid

The enzyme described above: DNA primase AEP
EC 2.7.7.102
Class: Transferases > Transferring phosphorus-containing groups > Nucleotidyltransferases
Systematic name: (deoxy)nucleotide 5'-triphosphate:single-stranded DNA (deoxy)nucleotidyltransferase (DNA or DNA-RNA hybrid synthesizing)
Also called: archaeo-eukaryotic primase; AEP; PrimPol

Comment
The enzyme, which is found in eukaryota and archaea, catalyses the synthesis of short RNA or DNA sequences which are used as primers for EC 2.7.7.7, DNA-directed DNA polymerase.

Orthologs
DNA primase small subunit (priS, pri1, K02683)
DNA-directed primase/polymerase protein (PRIMPOL, K22761): human PRIMPOL; Arabidopsis AT5G52800
DNA primase small subunit (PRI1, K02684): human PRIM1; budding yeast PRI1; Arabidopsis POLA3

History
EC 2.7.7.102 created 2018

References
Desogus G et al. Identification and characterization of a DNA primase from the hyperthermophilic archaeon Methanococcus jannaschii. Nucleic Acids Res 27:4444-50 (1999) PMID:10536154
Arezi B and Kuchta RD. Eukaryotic DNA primase. Trends Biochem Sci 25:572-6 (2000) PMID:11084371
Liu L et al. The archaeal DNA primase: biochemical characterization of the p41-p46 complex from Pyrococcus furiosus. J Biol Chem 276:45484-90 (2001) PMID:11584001
Lao-Sirieix SH and Bell SD. The heterodimeric primase of the hyperthermophilic archaeon Sulfolobus solfataricus possesses DNA and RNA primase, polymerase and 3'-terminal nucleotidyl transferase activities. J Mol Biol 344:1251-63 (2004) PMID:15561142
Baranovskiy AG et al. Crystal structure of the human primase. J Biol Chem 290:5635-46 (2015) PMID:25550159
Guilliam TA et al. Primase-polymerases are a functionally diverse superfamily of replication and repair enzymes. Nucleic Acids Res 43:6651-64 (2015) PMID:26109351
